# References for The PTS Galactitol (Gat) Family (TC 4.A.5)

Hvorup, R., A.B. Chang, and M.H. Saier, Jr. (2003). Bioinformatic analyses of the bacterial L-ascorbate phosphotransferase system permease family. J. Mol. Microbiol. Biotechnol. 6: 191-205.
Jeong, S.O., H.J. Kim, and S.J. Lee. (2025). Adaptive Evolution of GatC, a Component of the Galactitol Phosphotransferase System, for Glucose Transport in. J Microbiol Biotechnol 35: e2502021.
Kentache, T., E. Milohanic, T.N. Cao, A. Mokhtari, F.M. Aké, Q.M. Ma Pham, P. Joyet, and J. Deutscher. (2016). Transport and Catabolism of Pentitols by Listeria monocytogenes. J. Mol. Microbiol. Biotechnol. 26: 369-380.
Noblemann, B. and J.W. Lengeler. (1995). Sequence of the gat operon for galactitol utilization from a wild-type strain EC3132 of Escherichia coli. Biochim. Biophys. Acta 1262: 69-72.
Noblemann, B. and J.W. Lengeler. (1996). Molecular analysis of the gat genes from Escherichia coli and their roles in galactitol transport and metabolism. J. Bacteriol. 178: 6790-6795.
Reizer, J., A. Reizer, and M.H. Saier, Jr. (1997). Is the ribulose monophosphate pathway widely distributed in bacteria? Microbiology 143: 2519-2520.
Reizer, J., A. Reizer, M.J. Merrick, G. Plunkett, 3rd, D.J. Rose, and M.H. Saier, Jr. (1996). Novel phosphotransferase-encoding genes revealed by analysis of the Escherichia coli genome: a chimeric gene encoding an Enzyme I homologue that possesses a putative sensory transduction domain. Gene 181: 103-108.
Saier, M.H., R.N. Hvorup, and R.D. Barabote. (2005). Evolution of the bacterial phosphotransferase system: from carriers and enzymes to group translocators. Biochem Soc Trans 33: 220-224.
Saklani-Jusforgues, H., E. Fontan, and P.L. Goossens. (2001). Characterisation of a Listeria monocytogenes mutant deficient in D-arabitol fermentation. Res. Microbiol. 152: 175-177.
Tchieu, J.H., V. Norris, J.S. Edwards, and M.H. Saier, Jr. (2001). The complete phosphotransferase system in Escherichia coli. J. Mol. Microbiol. Biotechnol. 3: 329-346.
Volpon, L., C.R. Young, A. Matte, and K. Gehring. (2006). NMR structure of the enzyme GatB of the galactitol-specific phosphoenolpyruvate-dependent phosphotransferase system and its interaction with GatA. Protein. Sci. 15: 2435-2441.